# GD1b
KEGG glycan G00115
Also called: (Gal)2 (GalNAc)1 (Glc)1 (Neu5Ac)2 (Cer)1

Properties:
* Mass: 1272.1 (Cer)
* Composition: (Gal)2 (GalNAc)1 (Glc)1 (Neu5Ac)2 (Cer)1

Pathways:
* Glycosphingolipid biosynthesis - ganglio series (map00604)
* Metabolic pathways (map01100)

Classification:
* Lipids > SP  Sphingolipids > SP06 Acidic glycosphingolipids > SP0601 Gangliosides

Comment:
* Same as: C06141

Cross-references:
* CCSD
* 1192 1193 3592 3681 5187 6906 8149 8275 9157 9326 9830 9907 10498 10871 11740 12841 14381 14417 14437 14451 14497 14852 14910 15898 16080 17693 17989 18555 18651 18907 18958 19032 19035 19531 19547 20305 20345 20653 20660 20717 20991 21800 22055 22209 22216 22662 22727 23671 23848 23863 23883 24823 24828 24965 24990 25263 25285 25358 25412 25532 25590 25814 25880 25912 25927 25937 25950 25961 25988 26018 26029 26278 26341 26589 26621 26669 26743 26927 27247 27256 27331 27390 27478 27644 27675 27858 28326 28338 28526 28567 28947 29007 29151 29965 29990 30111 30316 30922 31631 32039 32406 32561 32588 32689 32699 32727 32749 32898 33191 33237 33252 33343 33632 33685 33779 33795 33902 33946 34106 34663 34667 34758 34817 34864 34926 35163 35271 35296 35312 35324 35330 35341 35356 35370 35390 35399 35415 35430 35436 35439 35445 35448 35452 35470 35479 35492 35497 35514 35517 35526 35534 35539 35562 35570 35578 35583 35600 35606 35623 35641 35662 35698 35706 35932 36131 36151 36172 36393 36495 36578 36640 36840 36870 36874 36892 36900 36970 37031 37225 37251 37274 37318 37346 37480 37548 37620 37646 38105 38119 38382 38627 39366 39392 39426 39785 40559 40737 40812 41105 41241 41529 41889 42049 42667 43346 43493 43612 43622 44049 44076 44181 44185 44194 44199 44205 44816 44833 44882 44954 45138 45147 45161 45250 45264 45353 45476 45483 45725 45746 45772 45853 46038 46204 46253 46269 46531 46535 46701 46925 46991 47013 47334 47432 47574 47669 47701 48177 48199 48213 48411 48427 48517 48542 48576 48618 48931 49454 49459 49478 49483 49495 49535 50184 50193 50217 50266 50703 50799
* GlyTouCan: G37184KW
* LIPIDMAPS: LMSP0601AQ00
* JCGGDB: JCGG-STR024670
* GlycoEpitope: EP0059 EP0068 EP0308 EP0316 EP0324

References:
* Ii T et al. Structural elucidation of underivatized gangliosides by electrospray-ionization tandem mass spectrometry (ESIMS/MS). Carbohydr Res 273:27-40 (1995) PMID:7553668
